MIR33B (Homo sapiens): relations recorded in Comparative Toxicogenomics Database
Gene-to-gene relations here were derived automatically, often by joining two papers through a shared chemical. They need not mean that one gene acts on the other.

MIR33B changes the state of PTK2 [PMID 25725129]; RHOA [PMID 25725129]; SRC [PMID 25725129]; STAT3 [PMID 25725129].
MIR33B controls expression of CDH1 [PMID 25725129]; CDH2 [PMID 25725129]; HMGA2 [PMID 25725129]; VIM [PMID 25725129].
MIR33B is affected by 2,3,7,8-tetrachlorodibenzodioxine [PMID 30096437]; Licochalcone B [PMID 33647349]; Radon [PMID 23294299]; Silver [PMID 24974767]; bisphenol A [PMID 31601247]; ethanol [PMID 21878650]; microcystin-LR [PMID 29518473]; paracetamol [PMID 28545106, 29067470]; progesterone [PMID 22950660]; sodium arsenite [PMID 28972549].